[corrinoid adenosyltranferase]-cob(I)inamide (cpd32585) in ModelSEED biochemistry

formula C48H72CoN11O8R, charge 0; SMILES *.CC1=C2[N]3[C@H]([C@H](CC(N)=O)[C@@]2(C)CCC(=O)NC[C@@H](C)O)[C@]2(C)[N+]4=C(C(C)=C5[N+]6=C(C=C7[N+](=C1[C@@H](CCC(N)=O)C7(C)C)[Co-3]364)[C@@H](CCC(N)=O)[C@]5(C)CC(N)=O)[C@@H](CCC(N)=O)[C@]2(C)CC(N)=O

MetaCyc CPD-20907

Formed in:
- Reduced-Flavoproteins + 2 [corrinoid adenosyltranferase]-cob(II)inamide <=> 3 H+ + Oxidized-Flavoproteins + 2 [corrinoid adenosyltranferase]-cob(I)inamide (rxn41511)
Consumed in:
- 2 ATP + 2 H+ + 2 [corrinoid adenosyltranferase]-cob(I)inamide <=> 2 Triphosphate + 2 Adenosyl cobinamide + 2 RH (rxn46140)